KCNJ3: innate immunity interactions
Curated in InnateDB. Organism: Homo sapiens.

ADRB2 physically associates with KCNJ3 (physical association). coimmunoprecipitation, epithelial cell, embryonic kidney cell line, PMID 12297500
DRD4 physically associates with KCNJ3 (physical association). coimmunoprecipitation, fibroblast, kidney, PMID 12297500
KCNJ6 physically associates with KCNJ3 (physical association). coimmunoprecipitation, fibroblast, kidney, PMID 12297500